MIR558 (Homo sapiens): relations recorded in Comparative Toxicogenomics Database

MIR558 is affected by Lactic Acid [PMID 30851411].